3,8-divinyl chlorophyllide a (cpd41192) in ModelSEED biochemistry

formula C35H31MgN4O5, charge -1; SMILES C=CC1=C(C)C2=Cc3c(C=C)c(C)c4[n]3[Mg-2]35[n]6c(c(C)c7c6=C(C6=[N+]3C(=C4)[C@@H](C)[C@@H]6CCC(=O)[O-])C(C(=O)OC)C7=O)=CC1=[N+]25; InChIKey AFLJVFXYOUYXBT-WGZOUYNISA-M

ChEBI 83349

Formed in:
- NADP + chlorophyllide a <=> NADPH + H+ + 3,8-divinyl chlorophyllide a (rxn48909)
- chlorophyllide a + 2 oxidized [2Fe-2S]-[ferredoxin] <=> 2 H+ + 3,8-divinyl chlorophyllide a + 2 reduced [2Fe-2S]-[ferredoxin] (rxn52712)
- ADP + Phosphate + bacteriochlorophyllide g + 2 oxidized [2Fe-2S]-[ferredoxin] <=> H2O + ATP + H+ + 3,8-divinyl chlorophyllide a + 2 reduced [2Fe-2S]-[ferredoxin] (rxn52717)